Kinetic measurements of one enzymatic reaction
Homo sapiens: S-methyl-5'-thioadenosine phosphorylase (EC 2.4.2.28), MTAP (Q13126). Source: Purification and characterization of 5'-deoxy-5'-methylthioadenosine (MTA) phosphorylase from human liver (PMID 1903946).
  - forward direction; tissue liver; pH 7, 37 °C; concentration(5-Methylthio-D-ribose 1-phosphate) 0.0004 M, Km(2,6-Diaminopurine) 1.3e-05 ± 2e-07 M, concentration(unknown compound) 4.444e-08 to 1.778e-07 M s^-1

Reaction: 5-Methylthio-D-ribose 1-phosphate + 2,6-Diaminopurine <-> Phosphate + 5'-Deoxy-5'-(methylthio)-2,6-diaminopurine-ribonucleoside (SABIO-RK)